p53-Dependent and Cell Specific Epigenetic Regulation of the Polo-like kinases under Oxidative Stress
p53-Dependent and Cell Specific Epigenetic Regulation of the Polo-like kinases under Oxidative Stress. Alejandra Ward, et al. PLoS One. 2014;9(1):e87918. PMC3909268, F7

Previous data has established that p53 can regulate both PLK1 and PLK4 expression through protein-protein interactions. Here we have incorporated our observations into the known mechanisms of the p53-PLK regulatory axis (a.) Our data suggests that when oxidative stress upregulates p53 activity, this can lead to downstream effects that can potentially induce the epigenetic silencing of the PLKs. In wild type p53 cells, these mechanisms can include the recruitment and/or collaboration with epigenetic modifiers such as DNMT1, DNMT3a or histone deacetylases (HDACs). (b) However, oxidative stress in the absence of p53, these vital inhibitory interactions carried out through the p53 pathway are abolished. PLK1 and PLK4 expression thus carries on unhindered, potentially pushing the cell through the G2/M transition point with unrepaired DNA damage, resulting in genomic instability and aneuploidy, both of which are hallmarks of cancer.

Text mining of the figure suggests these Homo sapiens genes: PLK1, TP53, PLK4
